Relations of Homo sapiens ZNF609 in Comparative Toxicogenomics Database, through Pathway Commons
Pathway Commons computed the links between genes from records about chemicals. Many just mean that two genes share a chemical or a treatment in the cited papers.

ZNF609 has its state changed by OGA.
ZNF609 is affected by (-)-epigallocatechin 3-gallate [PMID 22079256]; Aflatoxin B2 alpha [PMID 30157460]; Arsenic [PMID 25304211]; CGP 52608 [PMID 28238834]; FR900359 [PMID 37730182]; N(alpha)-methyl-L-tryptophan [PMID 31054353]; aflatoxin B1 [PMID 22100608, 30157460]; aristolochic acid A [PMID 33212167]; benzo[a]pyrene [PMID 20064835, 27901495, 30157460]; benzo[e]pyrene [PMID 30157460]; butanal [PMID 26079696]; caffeine [PMID 35688186]; cisplatin [PMID 27594783]; coumarin [PMID 35688186]; dicrotophos [PMID 28302478]; doxorubicin [PMID 29803840]; enzyme inhibitor [PMID 23301498]; hexadecanoic acid [PMID 28073184]; lead(0) [PMID 19921347]; leflunomide [PMID 28988120]; methapyrilene [PMID 30157460]; perfluorohexanesulfonic acid [PMID 25812627]; perfluorononanoic acid [PMID 25812627]; perfluorooctane-1-sulfonic acid [PMID 25812627]; perfluorooctanoic acid [PMID 25812627].
ZNF609 is affected by potassium chromate [PMID 22079256]; quercetin [PMID 35688186]; urethane [PMID 28818685].
ZNF609 is in a complex with RORA.